MNXR123578: trans-delta2-cis,cis-delta7,25-C44:3-[acyl-carrier protein] reductase

Reaction: NADH + a trans-delta2-cis,cis-delta7,25-C44:3-[acp] + H(+) = a cis,cis-delta7,25-C44:2-[acp] + NAD(+)
Mass and charge balanced.
Compounds:
- NADH (MNXM10; chebi:57945), C21H27N7O14P2, charge -2, SMILES NC(=O)C1=CN([C@@H]2O[C@H](COP(=O)([O-])OP(=O)([O-])OC[C@H]3O[C@@H](N4C=NC5=C4N=CN=C5N)[C@H](O)[C@@H]3O)[C@@H](O)[C@H]2O)C=CC1
- a trans-delta2-cis,cis-delta7,25-C44:3-[acp] (MNXM13119; metacycM:trans-D2-cis-cis-D7-25-C44-3-ACPs), C58H105N3O9PS*2, charge -1, SMILES [*]N[C@@H](COP(=O)([O-])OCC(C)(C)[C@@H](O)C(=O)NCCC(=O)NCCSC(=O)/C=C/CCC/C=C\CCCCCCCCCCCCCCCC/C=C\CCCCCCCCCCCCCCCCCC)C([*])=O
- H(+) (MNXM1; mnx:PROTON), H, charge 1, SMILES [H+]
- a cis,cis-delta7,25-C44:2-[acp] (MNXM11057; metacycM:cis-cis-D7-25-C44-2-ACPs), C58H107N3O9PS*2, charge -1, SMILES [*]N[C@@H](COP(=O)([O-])OCC(C)(C)[C@@H](O)C(=O)NCCC(=O)NCCSC(=O)CCCCC/C=C\CCCCCCCCCCCCCCCC/C=C\CCCCCCCCCCCCCCCCCC)C([*])=O
- NAD(+) (MNXM8; chebi:57540), C21H26N7O14P2, charge -1, SMILES NC(=O)C1=CC=C[N+]([C@@H]2O[C@H](COP(=O)([O-])OP(=O)([O-])OC[C@H]3O[C@@H](N4C=NC5=C4N=CN=C5N)[C@H](O)[C@@H]3O)[C@@H](O)[C@H]2O)=C1
EC numbers: 1.3.1.10 (enoyl-[acyl-carrier-protein] reductase (NADPH, Si-specific)); 1.3.1.118 (meromycolic acid enoyl-[acyl-carrier-protein] reductase)

The same reaction in each source database:
- MetaCyc RXN1G-468 (trans-delta2-cis,cis-delta7,25-C44:3-[acyl-carrier protein] reductase): a cis,cis-delta7,25-C44:2-[acp] + NAD+ <= a trans-delta2-cis,cis-delta7,25-C44:3-[acp] + NADH + H+
- ModelSEED rxn26662 (trans-delta2-cis,cis-delta7,25-C44:3-[acyl-carrier protein] reductase (NADPH, B-specific); RXN1G-468.c; trans-delta2-cis,cis-delta7,25-C44:3-[acyl-carrier protein] reductase): NADH + H+ + a trans-delta2-cis,cis-delta7,25-C44:3-[acp] = NAD + a cis,cis-delta7,25-C44:2-[acp]
- ModelSEED rxn38630 (trans-delta2-cis,cis-delta7,25-C44:3-[acyl-carrier protein] reductase (NADPH, B-specific); RXN1G-468.d; trans-delta2-cis,cis-delta7,25-C44:3-[acyl-carrier protein] reductase): NADH + H+ + a trans-delta2-cis,cis-delta7,25-C44:3-[acp] = NAD + a cis,cis-delta7,25-C44:2-[acp]
